Organism: Bifidobacteriaceae
Source: RegPrecise 3
Regulator type: Transcription factor
Genomes: Bifidobacterium longum NCC2705 (5 genes); Bifidobacterium dentium Bd1 (5 genes)
Most common sites: TTGAGTTTGACAACTTAACTCAA, TTGAGTTAAGTTGTCAAACTCAA, TTGAGTTTGACAACTGAACGCAA, TTGCGTTCAGTTGTCAAACTCAA

Regulated gene orthologs, most conserved first:
- BDP_2070 (ABC transporter, sugar-binding component): 2 of 2 genomes (BL1694, BDP_2070)
- BDP_2069 (ABC transporter, ATP-binding component): 2 of 2 genomes (BL1695, BDP_2069)
- BDP_2068 (ABC transporter, permease component): 2 of 2 genomes (BL1696, BDP_2068)
- BDP_2072 (ABC transporter, ATP-binding protein): 2 of 2 genomes (BL1692, BDP_2072)

Regulog: BDP_2071 - Bifidobacteriaceae
Biological process: Carbohydrate metabolism
Regulator family: ROK
